ARSF (Homo sapiens): relations recorded in HumanCyc
These relations were computed from reaction records, so a cited paper may support only one of the underlying steps.

ARSF catalyses a step that follows the step catalysed by SULT1A2 [PMID 447677]; SULT2A1 [PMID 10854859, 11377982]; SULT2B1 [PMID 9799594, 16855051].
ARSF catalyses a step that precedes the step catalysed by HSD3B1 [PMID 2770297]; HSD3B2 [PMID 2770297]; PAPSS1 [PMID 9668121]; PAPSS2 [PMID 9668121]; SULT1A2 [PMID 447677]; SULT2A1 [PMID 10854859, 11377982]; SULT2B1 [PMID 9799594, 16855051].
ARSF controls consumption of aryl sulfate; dehydroepiandrosterone sulfate(1-).
ARSF controls production of dehydroepiandrosterone; phenols; sulfate.